EC 6.2.1.10: carboxylic acid-CoA ligase (GDP-forming) (BRENDA)
Reaction: GTP + a carboxylate + CoA = GDP + phosphate + acyl-CoA
Class: Ligases > Forming carbon-sulfur bonds > Acid-thiol ligases
Synonyms: Acid-CoA ligase (GDP), Acid:CoA ligase (GDP), Acyl coenzyme A synthetase (GDP-forming), Acyl-CoA synthetase (GDP-forming), GTP-dependent acyl-CoA synthetase, Synthetase, acyl coenzyme A (guanosine diphosphate-forming)

Protein:
- Rattus norvegicus [Londesborough 1974, Foster 1976, Foster 1974, Batenburg 1973, Lippel 1970]

Natural substrates and products:
- enzyme does not play an important role in the activation of fatty acids by uncoupled mitochondria; Rattus norvegicus [Batenburg 1973]

Substrates and products:
- the different specificity of the isolated GTP-dependent enzymes for fatty acid substrates results from their different lecithin contents; Rattus norvegicus [Londesborough 1974]
- GTP + butyrate + CoA -> GDP + phosphate + butyryl-CoA; Rattus norvegicus [Londesborough 1974]
- GTP + octanoate + CoA -> GDP + phosphate + octanoyl-CoA; Rattus norvegicus [Londesborough 1974]
- GTP + oleate + CoA -> GDP + phosphate + oleoyl-CoA; Rattus norvegicus [Londesborough 1974]
- GTP + palmitate + CoA -> GDP + phosphate + palmitoyl-CoA; Rattus norvegicus [Londesborough 1974]

Cofactors:
- 4'-phosphopantetheine (contains 1 M 4ยด-phosphopantetheine per 20000 g enzyme); Rattus norvegicus [Londesborough 1974]

Inhibitors (-):
- F- (2 mM, complete inhibition); Rattus norvegicus [Londesborough 1974]
- phosphate (5 mM, 70% inhibition); Rattus norvegicus [Londesborough 1974]

KM:
- 0.2 mM for Octanoate; Rattus norvegicus [Londesborough 1974]
- 0.22 mM for Butyrate; Rattus norvegicus [Londesborough 1974]
- 2.1 mM for oleate; Rattus norvegicus [Londesborough 1974]
- 3.3 mM for CoA; Rattus norvegicus [Londesborough 1974]
- 3.3 mM for palmitate; Rattus norvegicus [Londesborough 1974]
- 4.3 mM for GTP; Rattus norvegicus [Londesborough 1974]

Localisation:
- mitochondrion; Rattus norvegicus [Londesborough 1974, Foster 1976, Foster 1974, Batenburg 1973]
- mitochondrion (exclusively associated with the inner membrane-matrix); Rattus norvegicus [Lippel 1970]

Source tissue:
- liver; Rattus norvegicus [Londesborough 1974, Batenburg 1973, Lippel 1970]
- liver (the enzyme shows a small slow rise after birth, followed by an overall decline to adult values); Rattus norvegicus [Foster 1976, Foster 1974]

Molecular weight:
- 20000 Da (gel filtration); Rattus norvegicus [Londesborough 1974]

References:
[Londesborough 1974] Londesborough, J.C.; Webster, L.T. Fatty acyl-CoA synthetases (1974), The Enzymes, 3rd Ed. (Boyer, P. D. , ed. ), 10, 469-488.
[Foster 1976] Foster, P.C.; Bailey, E. Changes in the activities of the enzymes of hepatic fatty acid oxidation during development of the rat (1976), Biochem. J., 154, 49-56.
[Foster 1974] Foster, P.C.; Bailey, E. Changes in hepatic fatty acid degradation during development of the laboratory rat (1974), Biochem. Soc. Trans., 2, 1279-1281.
[Batenburg 1973] Batenburg, J.J.; Van den Bergh, S.G. The mechanism of inhibition by fluoride of fatty acid oxidation in uncoupled mitochondria (1973), Biochim. Biophys. Acta, 316, 136-142.
[Lippel 1970] Lippel, K.; Beattie, D.S. The submitochondrial distribution of acid:CoA ligase (AMP) and acid:CoA ligase (GDP) in rat liver mitochondria (1970), Biochim. Biophys. Acta, 218, 227-232.